Target family: Immunoglobulin C2-set domain-containing proteins
Class: protein

Members:
melanoma cell adhesion molecule: MCAM (melanoma cell adhesion molecule)
nectin cell adhesion molecule 4: NECTIN4 (nectin cell adhesion molecule 4)